Organism: Mus musculus

Ligands in cell-cell communication lists:
- A0A0G2JEU2: listed by OmniPath ligrecextra; inhibition
- A6H5Z6: listed by OmniPath ligrecextra; inhibition
- Grem1 (Gremlin-1): listed by OmniPath ligrecextra; inhibition
- Grem2 (Gremlin-2): listed by OmniPath ligrecextra; PMID 15039429
- Lefty1 (Left-right determination factor 1): listed by OmniPath ligrecextra; inhibition
- Lefty2 (Left-right determination factor 2): listed by OmniPath ligrecextra; inhibition
- Nbl1 (Neuroblastoma suppressor of tumorigenicity 1): listed by OmniPath ligrecextra; inhibition
- Nog (Noggin): listed by OmniPath ligrecextra; inhibition; PMID 11706034, 10657699, 12700180

Receptor: Bmp4
Protein name: Bone morphogenetic protein 4